Pathway figure: Case 19-2010: A 35-Year-Old Man with Adenocarcinoma of the Cecum
Paper: Case 19-2010: A 35-Year-Old Man with Adenocarcinoma of the Cecum. David P. Ryan, et al. N Engl J Med. ;362(25):2411-2419. PMC3695632, F3
Candidate Homo sapiens genes, from OCR of the figure and alias matching: EGFR, GRB2, PDK1, RICTOR, MTOR, MDM2, MYC, CCND1, BAD, MCL1

Caption: In a subgroup of cancers harboring wild-type KRAS (left), a specific receptor tyrosine kinase (RTK) (e.g., epidermal growth factor receptor [EGFR]) controls the PI3K–AKT and MEK–ERK signaling pathways, which are down-regulated by RTK inhibition., Cancers with mutant KRAS (right) have constitutive activation of the MEK–ERK pathway (and possibly the PI3K–AKT pathway). Therefore, these signaling pathways are not down-regulated in response to RTK inhibitors. Arrows indicate activation, dead-end lines ( ) inhibition, and dashed lines uncertainty about the signaling connection. BAD denotes B-cell lymphoma 2 (BCL2)–associated agonist of cell death, BIM BCL2-interacting mediator of cell death, ERK extracellular-signal–regulated kinase, GDP guanosine diphosphate, GTP guanosine triphosphate, Mcl-1 myeloid-cell leukemia sequence 1, MEK mitogen-activated protein–extracellular-signal–regulated kinase, mTOR mammalian target of rapamycin, P phosphorylation, PDK phosphoinositide-dependent protein kinase 1, PIP2 phosphatidylinositol 4,5-bisphosphonate, PIP3 phosphatidylinositol 3,4,5-triphosphate, PI3K phosphatidylinositol 3-kinase, PRAS40 AKT1 substrate 1, and RSK ribosomal protein S6 kinase. Asterisks indicate activating mutations.
